Reaction: IMP + 3-Acetylpyridine-adenine dinucleotide + H2O = XMP + Reduced 3-acetylpyridine-adenine dinucleotide
Not balanced or not checked.
Compounds:
- IMP (MNXM1101868; chebi:58053), C10H11N4O8P, charge -2, SMILES O=C1NC=NC2=C1N=CN2[C@@H]1O[C@H](COP(=O)([O-])[O-])[C@@H](O)[C@H]1O
- 3-Acetylpyridine-adenine dinucleotide (MNXM728473; sabiorkM:21363), C22H29N6O14P2, charge 1, SMILES CC(=O)C1=C[N+](C2OC(COP(=O)(O)OP(=O)(O)OCC3OC(N4C=NC5=C(N)N=CN=C54)C(O)C3O)C(O)C2O)=CC=C1
- H2O (WATER; mnx:WATER), H2O, charge 0, SMILES [H]O[H]
- XMP (MNXM1104385; chebi:57464), C10H11N4O9P, charge -2, SMILES O=C1NC(=O)C2=C(N1)N([C@@H]1O[C@H](COP(=O)([O-])[O-])[C@@H](O)[C@H]1O)C=N2
- Reduced 3-acetylpyridine-adenine dinucleotide (MNXM727847; sabiorkM:21383)

The same reaction in each source database:
- SABIO-RK: H2O + IMP + 3-Acetylpyridine-adenine dinucleotide = H+ + XMP + Reduced 3-acetylpyridine-adenine dinucleotide

Names: IMP dehydrogenase
EC numbers: 1.1.1.205 (IMP dehydrogenase)
Source identifiers: SABIO-RK 11157
MetaNetX MNXR130285
